EC 2.6.1.48: 5-aminovalerate transaminase (BRENDA)
Reaction: 5-Aminopentanoate + 2-oxoglutarate = 5-Oxopentanoate + L-glutamate
Class: Transferases > Transferring nitrogenous groups > Transaminases
Synonyms: 5-aminovalerate aminotransferase, DavA, delta-aminovalerate aminotransferase, delta-aminovalerate transaminase, delta-aminovaleric acid-glutamic acid transaminase, PA0266, putative 5-aminovalerate aminotransferase
BRENDA pathways: glutamate and glutamine metabolism; glycine metabolism; lysine metabolism
KEGG pathways: Alanine, aspartate and glutamate metabolism; Biosynthesis of secondary metabolites; Butanoate metabolism; Glycine, serine and threonine metabolism; Glyoxylate and dicarboxylate metabolism; Lysine degradation; Microbial metabolism in diverse environments
MetaCyc pathways: 4-aminobutanoate degradation I; 4-aminobutanoate degradation II; 4-aminobutanoate degradation III; 4-aminobutanoate degradation V; GABA shunt I; GABA shunt II; L-lysine degradation I; L-lysine degradation III; L-lysine degradation IV; L-lysine degradation X; nicotine degradation I (pyridine pathway); nylon-6 oligomer degradation; photorespiration I; photorespiration II; photorespiration III

Protein:
- Pseudomonas sp., no activity in Saccharomyces cerevisiae, Pseudomonas putida, Pseudomonas putida KT 2240, Pseudomonas putida ATCC 12633 [Ichihara 1960, Large 1991, Adkins 2013, Park 2012, Park 2013]
- ATCC 20366; Candida tropicalis [Large 1991]
- CBS 5777; no activity in Candida boidinii, no activity in Candida boidinii CBS 5777 [Large 1991]
- CBS 621; Cyberlindnera jadinii, Cyberlindnera jadinii CBS 621 [Large 1991]
- CBS 8109; Debaryomyces hansenii, Debaryomyces hansenii CBS 8109 [Large 1991]
- NCYC 61; Rhodotorula glutinis, Rhodotorula glutinis NCYC 61 [Large 1991]
- T2-7; Anaerocolumna aminovalerica, Anaerocolumna aminovalerica T2-7 [Barker 1987]
- var.membranaefaciens; Meyerozyma guilliermondii [Der Garabedian 1986, Der Garabedian 1989]
- A0A0U4XQS6; Corynebacterium glutamicum [Kim 2019]
- davT (Q88RB9); Pseudomonas putida, Pseudomonas putida ATCC 47054, Pseudomonas putida DSM 6125, Pseudomonas putida NCIMB 11950 [Kim 2019]
- davT (Q88RB9) (KT2440, nucleotide sequence accession number); Pseudomonas putida [Espinosa-Urgel 2001]
- davT (Q9I6M4); Pseudomonas aeruginosa [Yamanishi 2007]

Natural substrates and products:
- 5-aminopentanoate + 2-oxoglutarate -> 5-oxopentanoate + L-glutamate; Pseudomonas putida, Pseudomonas putida ATCC 47054, Pseudomonas putida DSM 6125, Pseudomonas putida NCIMB 11950 [Kim 2019]
- 5-aminopentanoate + 2-oxoglutarate -> 5-oxovalerate + L-glutamate (catabolism of lysine); Pseudomonas putida [Espinosa-Urgel 2001]
- 5-aminopentanoate + 2-oxoglutarate <=> 5-oxovalerate + L-glutamate; Anaerocolumna aminovalerica, Anaerocolumna aminovalerica T2-7, Cyberlindnera jadinii, Rhodotorula glutinis, Debaryomyces hansenii, Rhodotorula glutinis NCYC 61, Debaryomyces hansenii CBS 8109, Cyberlindnera jadinii CBS 621 [Barker 1987, Large 1991]
- 5-aminopentanoate + 2-oxoglutarate <=> 5-oxovalerate + L-glutamate (catabolism of lysine); Meyerozyma guilliermondii, Candida tropicalis [Der Garabedian 1989, Large 1991]
- 5-aminopentanoate + 2-oxoglutarate <=> 5-oxovalerate + L-glutamate (enzyme is strongly induced in cells grown on delta-aminovalerate or on lysine as only nitrogen source); Meyerozyma guilliermondii [Der Garabedian 1986]
- 5-aminopentanoate + 2-oxoglutarate <=> 5-oxovalerate + L-glutamate (metabolism of L-lysine); Pseudomonas sp. [Ichihara 1960]

Substrates and products:
- 4-aminobutyrate + 2-oxoglutarate <=> succinic semialdehyde + L-glutamate; Anaerocolumna aminovalerica, Anaerocolumna aminovalerica T2-7, Candida tropicalis [Barker 1987, Large 1991]
- 4-aminobutyrate + 2-oxoglutarate <=> succinic semialdehyde + L-glutamate (relative activity 40%); Meyerozyma guilliermondii [Der Garabedian 1986]
- 5-aminopentanoate + 2-oxoglutarate -> 5-oxovalerate + L-glutamate; Pseudomonas aeruginosa [Yamanishi 2007]
- 5-aminopentanoate + 2-oxoglutarate <=> 5-oxovalerate + L-glutamate; Pseudomonas sp., Meyerozyma guilliermondii, Candida tropicalis, Pseudomonas putida [Ichihara 1960, Der Garabedian 1986, Der Garabedian 1989, Large 1991, Espinosa-Urgel 2001]
- 6-aminohexanoate + 2-oxoglutarate <=> adipic semialdehyde + L-glutamate; Anaerocolumna aminovalerica, Anaerocolumna aminovalerica T2-7 [Barker 1987]
- glycine + 2-oxoglutarate <=> glyoxalate + L-glutamate (relative activity 1%); Meyerozyma guilliermondii [Der Garabedian 1986]
- L-leucine + 2-oxoglutarate <=> 4-methyl-2-oxopentanoate + L-glutamate (relative activity 10%); Meyerozyma guilliermondii [Der Garabedian 1986]
- L-norleucine + 2-oxoglutarate <=> 2-oxohexanoate + L-glutamate; Candida tropicalis [Large 1991]
- L-norleucine + 2-oxoglutarate <=> 2-oxohexanoate + L-glutamate (relative activity 4.8%); Meyerozyma guilliermondii [Der Garabedian 1986]

Cofactors:
- pyridoxal 5'-phosphate; Anaerocolumna aminovalerica, Pseudomonas putida [Barker 1987, Kim 2019]
- pyridoxal 5'-phosphate (Km 0.0227 mM); Meyerozyma guilliermondii [Der Garabedian 1986]

Activators (+):
- 2-mercaptoethanol; Anaerocolumna aminovalerica [Barker 1987]

Inhibitors (-):
- alpha-aminobutyrate, 4-aminobutyrate, alpha-aminovalerate and epsilon-aminocaproate does not cause any inhibition; Meyerozyma guilliermondii [Der Garabedian 1986]
- 2,3-Diaminopropionate (noncompetitive inhibition with respect to delta-aminovalerate, competitive inhibition to 2-oxoglutarate); Meyerozyma guilliermondii [Der Garabedian 1986]
- 2,4-diaminobutyrate (noncompetitive inhibition with respect to delta-aminovalerate, competitive inhibition to 2-oxoglutarate); Meyerozyma guilliermondii [Der Garabedian 1986]
- alanine (noncompetitive inhibition with respect to delta-aminovalerate, competitive inhibition to 2-oxoglutarate); Meyerozyma guilliermondii [Der Garabedian 1986]
- beta-Alanine (noncompetitive inhibition with respect to delta-aminovalerate, competitive inhibition to 2-oxoglutarate); Meyerozyma guilliermondii [Der Garabedian 1986]
- glycine (noncompetitive inhibition with respect to delta-aminovalerate, competitive inhibition to 2-oxoglutarate); Meyerozyma guilliermondii [Der Garabedian 1986]
- hydroxylamine; Pseudomonas sp. [Ichihara 1960]
- L-lysine (noncompetitive inhibition with respect to delta-aminovalerate, competitive inhibition to 2-oxoglutarate); Meyerozyma guilliermondii [Der Garabedian 1986]
- L-ornithine (mixed inhibition with respect to delta-aminovalerate, competitive inhibition to 2-oxoglutarate); Meyerozyma guilliermondii [Der Garabedian 1986]
- p-chloromercuribenzoate; Pseudomonas sp. [Ichihara 1960]
- Semicarbazide; Pseudomonas sp. [Ichihara 1960]

Ki:
- 10 mM for glycine (pH 7.8, 35°C, competitive inhibition with respect to 2-oxoglutarate); Meyerozyma guilliermondii [Der Garabedian 1986]
- 11.5 mM for 2,4-diaminobutyrate (pH 7.8, 35°C, competitive inhibition with respect to 2-oxoglutarate); Meyerozyma guilliermondii [Der Garabedian 1986]
- 12.5 mM for L-lysine (pH 7.8, 35°C, competitive inhibition with respect to 2-oxoglutarate); Meyerozyma guilliermondii [Der Garabedian 1986]
- 120 mM for alanine (pH 7.8, 35°C, noncompetitive inhibition with respect to delta-aminovalerate); Meyerozyma guilliermondii [Der Garabedian 1986]
- 120 mM for lysine (pH 7.8, 35°C, noncompetitive inhibition with respect to delta-aminovalerate); Meyerozyma guilliermondii [Der Garabedian 1986]
- 15 mM for alanine (pH 7.8, 35°C, competitive inhibition with respect to 2-oxoglutarate); Meyerozyma guilliermondii [Der Garabedian 1986]
- 16 mM for beta-Alanine (pH 7.8, 35°C, noncompetitive inhibition with respect to delta-aminovalerate); Meyerozyma guilliermondii [Der Garabedian 1986]
- 190 mM for 2,4-diaminobutyrate (pH 7.8, 35°C, noncompetitive inhibition with respect to delta-aminovalerate); Meyerozyma guilliermondii [Der Garabedian 1986]
- 5 mM for beta-Alanine (pH 7.8, 35°C, competitive inhibition with respect to 2-oxoglutarate); Meyerozyma guilliermondii [Der Garabedian 1986]
- 5.6 mM for L-ornithine (pH 7.8, 35°C, competitive inhibition with respect to 2-oxoglutarate); Meyerozyma guilliermondii [Der Garabedian 1986]
- 50 mM for 2,3-Diaminopropionate (pH 7.8, 35°C, noncompetitive inhibition with respect to delta-aminovalerate); Meyerozyma guilliermondii [Der Garabedian 1986]
- 7 mM for 2,3-Diaminopropionate (pH 7.8, 35°C, competitive inhibition with respect to 2-oxoglutarate); Meyerozyma guilliermondii [Der Garabedian 1986]
- 9.5 mM for ornithine (pH 7.8, 35°C, mixed inhibition); Meyerozyma guilliermondii [Der Garabedian 1986]
- 90 mM for glycine (pH 7.8, 35°C, noncompetitive inhibition with respect to delta-aminovalerate); Meyerozyma guilliermondii [Der Garabedian 1986]

KM:
- 10 mM for delta-aminovaleric acid (pH 8.0, 30°C); Pseudomonas sp. [Ichihara 1960]
- 3.6 mM for 2-oxoglutarate (pH 7.8, 35°C); Meyerozyma guilliermondii [Der Garabedian 1986]
- 4 mM for delta-aminovaleric acid (pH 8.2, 37°C); Anaerocolumna aminovalerica [Barker 1987]
- 4.1 mM for glutamic acid (pH 8.0, 30°C); Pseudomonas sp. [Ichihara 1960]
- 4.7 mM for 2-oxoglutarate (pH 8.2, 37°C); Anaerocolumna aminovalerica [Barker 1987]
- 4.9 mM for delta-aminovaleric acid (pH 7.8, 35°C); Meyerozyma guilliermondii [Der Garabedian 1986]
- 8 mM for 2-oxoglutarate (pH 8.0, 30°C); Pseudomonas sp. [Ichihara 1960]

Specific activity:
- 0.004 µmol/min/mg; Cyberlindnera jadinii [Large 1991]
- 0.005 µmol/min/mg; Debaryomyces hansenii [Large 1991]
- 0.006 µmol/min/mg; Rhodotorula glutinis [Large 1991]
- 0.026 µmol/min/mg; Candida tropicalis [Large 1991]
- 0.103 µmol/min/mg; Pseudomonas sp. [Ichihara 1960]
- 15.5 µmol/min/mg; Anaerocolumna aminovalerica [Barker 1987]
- 20.8 µmol/min/mg; Meyerozyma guilliermondii [Der Garabedian 1986]

Function:
- metabolism (in the L-lysine catabolism pathway, 5-aminovaleric acid (5-AVA) is furter converted into glutarate semialdehyde by 5-aminovalerate transaminase encoded by davT); Pseudomonas putida [Kim 2019]

Variants:
- metabolic engineering of Corynebacterium glutamicum for the production of glutaric acid, a C5 dicarboxylic acid platform chemical by co-expression with Pseudomonas putida dayA, dayB, and dayD genes encoding encoding lysine 2-monooxygenase, delta-aminovaleramidase, and glutarate semialdehyde dehydrogenase, respectively, in Corynebacterium glutamicum. Method optimization and evaluation; Corynebacterium glutamicum [Kim 2019]
- metabolic engineering of Corynebacterium glutamicum for the production of glutaric acid, a C5 dicarboxylic acid platform chemical by co-expression with Pseudomonas putida dayA, dayB, and dayD genes encoding lysine 2-monooxygenase, delta-aminovaleramidase, and glutarate semialdehyde dehydrogenase, respectively, in Corynebacterium glutamicum. Method optimization and evaluation; Pseudomonas putida [Kim 2019]
- metabolic engineering of Corynebacterium glutamicum for the production of glutaric acid, a C5 dicarboxylic acid platform chemical, by co-expression of Pseudomonas putida davT, davB, and davD genes encoding lysine 2-monooxygenase, delta-aminovaleramidase, and glutarate semialdehyde dehydrogenase, respectively, in Corynebacterium glutamicum. Method optimization and evaluation. The glutaric acid biosynthesis pathway constructed in recombinant Corynebacterium glutamicum is engineered by examining strong synthetic promoters H30 and H36, Corynebacterium glutamicum codon-optimized davTDBA genes, and modification of davB gene with an N-terminal His6-tag to improve the production of glutaric acid. The use of N-terminal His6-tagged DavB is most suitable for the production of glutaric acid from glucose. Fed-batch fermentation on of the final engineered Corynebacterium glutamicum H30_GAHis strain, expressing davTDA genes along with davB fused with His6-tag at N-terminus can produce 24.5 g/l of glutaric acid with low accumulation of L-lysine (1.7 g/l), wherein 5-aminovaleric acid (5-AVA) ccumulation is not observed during fermentation. Metabolically engineered Corynebacterium glutamicum strain KCTC H30_GA-2 (engineered strain KCTC 1857) is able for catalysis of the biosynthesis of glutaric acid from glucose. Method optimization and evaluation, overview; Pseudomonas putida [Kim 2019]
- production of 5-aminovalerate and glutarate in Escherichia coli. Endogenous over-production of the precursor, lysine, is first achieved through metabolic deregulation of its biosynthesis pathway by introducing feedback resistant mutants of aspartate kinase III and dihydrodipicolinate synthase. Further disruption of native lysine decarboxylase activity limits cadaverine by-product formation. Co-expression of lysine monooxygenase and 5-aminovaleramide amidohydrolase then results in the production of 0.86 g/l 5-aminovalerate in 48 h. The additional co-expression of glutaric semialdehyde dehydrogenase and 5-aminovalerate aminotransferase leads to the production of 0.82 g/l glutarate under the same conditions. Yields on glucose are 71 and 68 mmol/mol for 5-aminovalerate and glutarate, respectively; Pseudomonas putida [Adkins 2013]

Subunits:
- x * 46000, SDS-PAGE; Pseudomonas aeruginosa [Yamanishi 2007]
- dimer (2 * 60000, SDS-PAGE); Meyerozyma guilliermondii [Der Garabedian 1986]

Molecular weight:
- 118000 Da (gel filtration); Meyerozyma guilliermondii [Der Garabedian 1986]
- 46000 Da (SDS-PAGE); Pseudomonas aeruginosa [Yamanishi 2007]
- 46000 Da (x * 46000, SDS-PAGE); Pseudomonas aeruginosa [Yamanishi 2007]
- 46290 Da (calculated from amino acid sequence); Pseudomonas aeruginosa [Yamanishi 2007]
- 60000 Da (2 * 60000, SDS-PAGE); Meyerozyma guilliermondii [Der Garabedian 1986]

pH optimum:
- 7.8-8.5; Meyerozyma guilliermondii [Der Garabedian 1986, Der Garabedian 1989]
- 8.2 (half-maximal rates at pH 6.5 and 9.8); Anaerocolumna aminovalerica [Barker 1987]
- 9; Pseudomonas sp. [Ichihara 1960]

pH range:
- 6-9.5; Pseudomonas sp. [Ichihara 1960]

Temperature optimum:
- 37 °C; Anaerocolumna aminovalerica [Barker 1987]
- 40 °C; Meyerozyma guilliermondii [Der Garabedian 1986, Der Garabedian 1989]
- 40-55 °C (maximal activity at 55, 45 and 40°C); Meyerozyma guilliermondii [Der Garabedian 1989]

Thermal stability:
- 50 °C (preserves 50% of its activity after being heated for 7 min, in presence of 2-oxoglutarate); Meyerozyma guilliermondii [Der Garabedian 1986]

Stability:
- 2-oxoglutarate and protects against thermal denaturation; Candida tropicalis [Large 1991]
- 2-oxoglutarate and pyridoxal 5'-phosphate protects against thermal denaturation; Meyerozyma guilliermondii [Der Garabedian 1986]

Cloning:
- cloned by PCR and expressed in Escherichia coli as a C-terminal histidine-tagged fusion protein; Pseudomonas aeruginosa [Yamanishi 2007]
- expressed in Escherichia coli BL21(DE3) cells; Pseudomonas aeruginosa [Yamanishi 2007]
- gene davT identified using a transposon to generate transcriptional fusions by insertional mutagenesis; Pseudomonas putida [Espinosa-Urgel 2001]
- gene davT, recombinant expression of N-terminal His6-tagged enzyme in Corynebacterium glutamicum strain KCTC 1857, coexpression with glutarate semialdehyde dehydrogenase (davD, EC 1.2.1.20) from Pseudomonas putida, 4-aminobutyrate-2-oxoglutarate transaminase (gabT, EC 2.6.1.19) from Corynebacterium glutamicum, and NADP-dependent succinic semialdehyde dehydrogenase (gabD, EC 1.2.1.79) from Corynebacterium glutamicum, as well as N-terminal His6-tagged lysine 2-monooxygenase (davB, EC 1.13.12.2) from Pseudomonas putida; Pseudomonas putida [Kim 2019]
- gene dayB, recombinant expression in Corynebacterium glutamicum, co-expression with Pseudomonas putida dayA and dayB genes encoding encoding lysine 2-monooxygenase and delta-aminovaleramidase, respectively, and Corynebacterium glutamicum gabD gene encoding glutarate semialdehyde dehydrogenase; Corynebacterium glutamicum [Kim 2019]
- gene dayT, recombinant expression in Corynebacterium glutamicum, co-expression with Pseudomonas putida dayA, dayB, and dayD genes encoding lysine 2-monooxygenase, delta-aminovaleramidase, and glutarate semialdehyde dehydrogenase, respectively; Pseudomonas putida [Kim 2019]

Purification:
- His-Bind column chromatography; Pseudomonas aeruginosa [Yamanishi 2007]
- partially; Anaerocolumna aminovalerica, Candida tropicalis [Barker 1987, Large 1991]
- recombinant; Pseudomonas aeruginosa [Yamanishi 2007]

Application:
- synthesis (expression of the Pseudomonas putida davAB genes encoding delta-aminovaleramidase and lysine 2-monooxygenase, respectively, in Escherichia coli. When the davAB genes are introduced into recombinant E. coli strain XQ56 allowing enhanced L-lysine synthesis, 0.27 and 0.5g/l of 5-aminovalerate are produced directly from glucose by batch- and fed-batch cultures, respectively. Further conversion of 5-aminovalerate into glutarate can be achieved by expression of the Pseudomonas putida gabTD genes encoding 5-aminovalerate aminotransferase and glutarate semialdehyde dehydrogenase. In a medium containing 20g/l glucose, 10g/l L-lysine and 10g/l alpha-ketoglutarate, this strain produces 1.7g/l of glutarate); Pseudomonas putida [Park 2013]
- synthesis (production of 5-aminovalerate and glutarate in Escherichia coli. Endogenous over-production of the precursor, lysine, is first achieved through metabolic deregulation of its biosynthesis pathway by introducing feedback resistant mutants of aspartate kinase III and dihydrodipicolinate synthase. Further disruption of native lysine decarboxylase activity limits cadaverine by-product formation. Co-expression of lysine monooxygenase and 5-aminovaleramide amidohydrolase then results in the production of 0.86 g/l 5-aminovalerate in 48 h. The additional co-expression of glutaric semialdehyde dehydrogenase and 5-aminovalerate aminotransferase leads to the production of 0.82 g/l glutarate under the same conditions. Yields on glucose are 71 and 68 mmol/mol for 5-aminovalerate and glutarate, respectively); Pseudomonas putida [Adkins 2013]
- synthesis (production of 5-aminovalerate and glutarate in recombinant Escherichia coli. When the davAB genes encoding delta-aminovaleramidase and lysine 2-monooxygenase, respectively, are introduced into a recombinant Escherichia coli strain allowing enhanced L-lysine synthesis, 0.27 and 0.5 g/l of 5-aminovalerate are produced directly from glucose by batch and fed-batch cultures, respectively. Further conversion of 5-aminovalerate into glutarate can be demonstrated by expression of the Pseudomonas putida gabTD genes encoding 5-aminovalerate aminotransferase and glutarate semialdehyde dehydrogenase. A recombinant Eschrerichia coli strain expressing the davAB and gabTD genes cultured in a medium containing 20 g/l glucose,10 g/l L-lysine and 10 g/l alpha-ketoglutarate, produces 1.7 g/l of glutarate); Pseudomonas putida [Park 2012]

Names used:
- 5-aminovalerate aminotransferase; Pseudomonas aeruginosa [Yamanishi 2007]
- 5-aminovalerate transaminase; Pseudomonas putida, Corynebacterium glutamicum [Kim 2019]
- DavA; Pseudomonas putida [Park 2013]
- davT; Pseudomonas putida [Kim 2019]
- dayT; Pseudomonas putida [Kim 2019]
- delta-aminovaleric acid-glutamic acid transaminase; Pseudomonas sp. [Ichihara 1960]
- GabT; Corynebacterium glutamicum [Kim 2019]
- PA0266; Pseudomonas aeruginosa [Yamanishi 2007]
- putative 5-aminovalerate aminotransferase; Pseudomonas aeruginosa [Yamanishi 2007]

References:
[Barker 1987] Barker, H.A.; D'Ari, L.; Kahn, J. Enzymatic reactions in the degradation of 5-aminovalerate by Clostridium aminovalericum (1987), J. Biol. Chem., 262, 8994-9003.
[Ichihara 1960] Ichihara, A.; Ichihara, E.A.; Suda, M. Metabolism of L-lysine by bacterial enzymes. IV. delta-aminovaleric acid-glutamic acid transaminase (1960), J. Biochem., 48, 412-420.
[Der Garabedian 1986] Der Garabedian, P.A. Candida delta-aminovalerate: alpha-ketoglutarate aminotransferase: purification and enzymologic properties (1986), Biochemistry, 25, 5507-5512.
[Der Garabedian 1989] Der Garabedian, P.A.; Vermeersch, J.J. Lysine degradation in Candida. Characterization and probable role of L-norleucine-leucine, 4-aminobutyrate and delta-aminovalerate:2-oxoglutarate aminotransferases (1989), Biochimie, 71, 497-503.
[Large 1991] Large, P.J.; Robertson, A. The route of lysine breakdown in Candida tropicalis (1991), FEMS Microbiol. Lett., 82, 209-213.
[Espinosa-Urgel 2001] Espinosa-Urgel, M.; Ramos, J.L. Expression of a Pseudomonas putida aminotransferase involved in lysine catabolism is induced in the rhizosphere (2001), Appl. Environ. Microbiol., 67, 5219-5224.
[Yamanishi 2007] Yamanishi, Y.; Mihara, H.; Osaki, M.; Muramatsu, H.; Esaki, N.; Sato, T.; Hizukuri, Y.; Goto, S.; Kanehisa, M. Prediction of missing enzyme genes in a bacterial metabolic network. Reconstruction of the lysine-degradation pathway of Pseudomonas aeruginosa (2007), FEBS J., 274, 2262-2273.
[Adkins 2013] Adkins, J.; Jordan, J.; Nielsen, D. Engineering Escherichia coli for renewable production of the 5-carbon polyamide building-blocks 5-aminovalerate and glutarate (2013), Biotechnol. Bioeng., 110, 1726-1734.
[Park 2012] Park, S.J.; Kim, E.Y.; Noh, W.; Park, H.M.; Oh, Y.H.; Lee, S.H.; Song, B.K.; Jegal, J.; Lee, S.Y. Metabolic engineering of Escherichia coli for the production of 5-aminovalerate and glutarate as C5 platform chemicals (2012), Metab. Eng., 16C, 42-47.
[Park 2013] Park, S.J.; Kim, E.Y.; Noh, W.; Park, H.M.; Oh, Y.H.; Lee, S.H.; Song, B.K.; Jegal, J.; Lee, S.Y. Metabolic engineering of Escherichia coli for the production of 5-aminovalerate and glutarate as C5 platform chemicals (2013), Metab. Eng., 16, 42-47.
[Kim 2019] Kim, H.T.; Khang, T.U.; Baritugo, K.A.; Hyun, S.M.; Kang, K.H.; Jung, S.H.; Song, B.K.; Park, K.; Oh, M.K.; Kim, G.B.; Kim, H.U.; Lee, S.Y.; Park, S.J.; Joo, J.C. Metabolic engineering of Corynebacterium glutamicum for the production of glutaric acid, a C5 dicarboxylic acid platform chemical (2019), Metab. Eng., 51, 99-109 .